Cypendazole
KEGG compound C18917

## Properties
Formula: C16H19N5O3
Exact mass: 329.1488
Mol weight: 329.3538

## Classification
Pesticides > Obsolete pesticides > Fungicides > Carbamate fungicides

## Cross-references
CAS: 28559-00-4
PubChem: 124489589
ChEBI: 82059
